Compound: Cobalt-precorrin 8
KEGG compound C11545
Also called: Cobalt-precorrin-8

## Properties
Formula: C45H59CoN4O14
Exact mass: 938.336
Mol weight: 938.9016

## Reactions
Cobalt-dihydro-precorrin 6 + 2 S-Adenosyl-L-methionine <=> Cobalt-precorrin 8 + 2 S-Adenosyl-L-homocysteine + CO2 (R05813)
Cobalt-precorrin 8 <=> Cobyrinate (R05814, EC 5.4.99.60)
Cobalt-precorrin 7 + S-Adenosyl-L-methionine <=> Cobalt-precorrin 8 + S-Adenosyl-L-homocysteine (R07775, EC 2.1.1.289)

## Pathways
Porphyrin metabolism (map00860)
Metabolic pathways (map01100)
Biosynthesis of cofactors (map01240)

## Modules
Cobalamin biosynthesis, anaerobic, uroporphyrinogen III => sirohydrochlorin => cobyrinate a,c-diamide (M00924)

## Cross-references
PubChem: 13712
ChEBI: 3795
3DMET: B05538
